galactolipid biosynthesis I

Organism: Arabidopsis thaliana
Source: AraCyc 15.0

Identifier: PWY-401
Synonyms: galactosylglyceride biosynthesis I; glycosylglyceride biosynthesis
Pathway class: Glycolipid Biosynthesis
Linked pathways: an α,β-digalactosyldiacylglycerol -> glycolipid desaturation; a 1,2-diacyl-3-O-(β-D-galactopyranosyl)-sn-glycerol -> glycolipid desaturation
Evidence: experimental
References: PMID 11553816, 15590685

Summary:
General Info Phosphoglycerides (phospholipids) are major membrane lipids found in nature which have phosphate as their hydrophilic heads. In contrast, the plant plastid (including chloroplast) membrane only has phosphoglycerides as a minor constituent. Instead, glycosylglycerides (glycolipids) are the main membrane lipids, which have sugars as their hydrophilic heads. There are three important glycosylglycerides: monogalactosyldiacylglycerol (MGDG), digalactosyldiacylglycerol (DGDG), and sulfoquinovosyldiacylglycerol (SQDG, see sulfoquinovosyl diacylglycerol biosynthesis). Both MGDG and DGDG have galactose as the sugar group and are also known as galactolipids. SQDG has sulfoquinovose as the sugar group and is thus known as sulfolipid. All these glycosylglycerides are synthesized within the chloroplast using diacylglycerol (DAG) as the substrate. 

In plants, DAG and DAG-derived glycosylglycerides are classified as either prokaryotic or eukaryotic. The prokaryotic pathway uses fatty acids synthesized de novo in plastids. Because of the substrate specificity of plastid acyltransferases, the DAG pool made from the prokaryotic pathway has 16-carbon fatty acids at the sn-2 position of glycerol backbone, and 18-carbon at the sn-1 position. The C18/C16 structure is similar to that of cyanobacteria glycerolipids and is called prokaryotic. In the eukaryotic pathway, fatty acids synthesized in plastids are exported to cytosol, and are used in endoplasmic reticulum for the synthesis of DAG. Because of the substrate specificity of ER isozyme acyltransferases, the DAG pool is highly enriched with 18-carbon fatty acids at sn-1 and sn-2 positions. The C18/C18 structure is only found in eukaryotic lipids, and is thus called eukaryotic.

About this pathway In Arabidopsis, MGD1 and DGD1 are responsible for the bulk of MGDG and DGDG biosynthesis, respectively. MGD2, MGD3 and DGD2 are of conditional importance in glycolipid biosynthesis when the plants are under phosphate deprivation. 

In addition to MGDG and DGDG, under certain circumstances, plants can synthesize higher galactosylated forms of galactoglycerolipids by a galactolipid:galactolipid galactosyltransferase (GGGT). The GGGT activity is not detectable in plants under normal growth conditions. Since GGGT activity also generates a DAG molecule, by providing DAG, it is postulated to be involved in remodeling of MGDG or triacylglycerol biosynthesis in extreme conditions.

Reactions in order:
1. UDP-α-D-galactose + a 1,2-diacyl-sn-glycerol => a 1,2-diacyl-3-O-(β-D-galactopyranosyl)-sn-glycerol + UDP + H+ (EC 2.4.1.46; 2.4.1.46-RXN)
   enzyme: monogalactosyldiacylglycerol synthase, encoded by AT4G31780.3; evidence: computational
   enzyme: UDP-galactose:DAG galactosyltransferase, encoded by MGD3 (AT2G11810.1), MGD2 (AT5G20410.1); evidence: experimental, PMID 11553816
   enzyme: UDP-galactose:DAG galactosyltransferase, encoded by MGD1 (AT4G31780.2); evidence: experimental, PMID 10869420
2. 2 1,2-diacyl-3-O-(β-D-galactopyranosyl)-sn-glycerol => a 1,2-diacyl-sn-glycerol + a 1,2-diacyl-3-O-[β-D-galactosyl-(1→6)-β-D-galactosyl]-sn-glycerol (EC 2.4.1.184; RXN-1226)
   enzyme: galactolipid:galactolipid galactosyltransferase, encoded by AT3G06510.2; evidence: experimental, PMID 12743031
3. a 1,2-diacyl-3-O-(β-D-galactopyranosyl)-sn-glycerol + a 1,2-diacyl-3-O-[β-D-galactosyl-(1→6)-β-D-galactosyl]-sn-glycerol => a trigalactosyldiacylglycerol + a 1,2-diacyl-sn-glycerol (EC 2.4.1.184; RXN-9721)
   enzyme: galactolipid:galactolipid galactosyltransferase, encoded by AT3G06510.2; evidence: experimental, PMID 12743031
4. a 1,2-diacyl-3-O-(β-D-galactopyranosyl)-sn-glycerol + a trigalactosyldiacylglycerol => a tetragalactosyldiacylglycerol + a 1,2-diacyl-sn-glycerol (EC 2.4.1.184; RXN-16635)
   no enzyme is linked to this step in the database
5. UDP-α-D-galactose + a 1,2-diacyl-3-O-(β-D-galactopyranosyl)-sn-glycerol => an α,β-digalactosyldiacylglycerol + UDP + H+ (EC 2.4.1.241; RXN-1225)
   enzyme: UDP-galactose:MGDG galactosyltransferase, encoded by DGD2 (AT4G00550.1); cofactors: Mg2+; evidence: experimental, PMID 14600212, 11696551
   enzyme: digalactosyldiacylglycerol synthase, encoded by DGD1 (AT3G11670.1); evidence: experimental, PMID 14600212
   enzyme: UDP-galactose:MGDG galactosyltransferase, encoded by DGD1 (AT3G11670.1); evidence: experimental, PMID 14600212, 10381884
   enzyme: digalactosyldiacylglycerol synthase, encoded by DGD2 (AT4G00550.1); evidence: experimental, PMID 11696551
   follows step 1

Genes (6): MGD1, MGDC, MGD2, SFR2, DGD2, DGD1
